Glycan: (Gal)4 (GlcNAc)6 (LFuc)1 (Man)3 (Asn)1
KEGG glycan G11135

Properties
  Mass: 2500.3 (Asn)
  Composition: (Gal)4 (GlcNAc)6 (LFuc)1 (Man)3 (Asn)1

Cross-references
  GlyTouCan: G98559XP
  JCGGDB: JCGG-STR013135

References
  Wu AM. Carbohydrate structural units in glycoproteins and polysaccharides as important ligands for Gal and GalNAc reactive lectins. J Biomed Sci 10:676-88 (2003) PMID:14631106
